MNXR176014: RXN-11391.c

Reaction: 16,17-dihydro-16alpha,17-dihydroxy gibberellin A4 (MNXM728299) = 16alpha,17-epoxy gibberellin A4 (MNXM741716) + H2O (WATER)
Mass and charge balanced.
Compounds:
- 16,17-dihydro-16alpha,17-dihydroxy gibberellin A4 (MNXM728299; metacycM:CPD-12355), C19H25O7, charge -1, SMILES C[C@]12C(=O)O[C@]3(CC[C@@H]1O)[C@@H]1CC[C@@H]4C[C@]1(C[C@]4(O)CO)[C@@H](C(=O)[O-])[C@@H]32
- 16alpha,17-epoxy gibberellin A4 (MNXM741716; metacycM:CPD-12351), C19H23O6, charge -1, SMILES C[C@]12C(=O)O[C@]3(CC[C@@H]1O)[C@@H]1CC[C@@H]4C[C@]1(CC41CO1)[C@@H](C(=O)[O-])[C@@H]32
- H2O (WATER; mnx:WATER), H2O, charge 0, SMILES [H]O[H]

The same reaction in each source database:
- ModelSEED rxn21774 (RXN-11391.c): H2O + 16alpha, 17-epoxy GA4 = 16, 17-dihydro-16alpha, 17-dihydroxy GA4
